Organism: Pseudomonas aeruginosa PAO1
Location: Cytoplasmic Membrane

Reactions
C4-dicarboxylate[periplasm] => C4-dicarboxylate[cytosol]

Protein: probable C4-dicarboxylate transporter (PA0885); also called dctQ